MNXR169724: fructuronate reductase

Reaction: D-mannonate (MNXM1045) + NAD(+) (MNXM8) = NADH (MNXM10) + H(+) (MNXM1) + keto-D-tagaturonate (MNXM728348)
Mass and charge balanced.
Compounds:
- D-mannonate (MNXM1045; chebi:17767), C6H11O7, charge -1, SMILES O=C([O-])[C@@H](O)[C@@H](O)[C@H](O)[C@H](O)CO
- NAD(+) (MNXM8; chebi:57540), C21H26N7O14P2, charge -1, SMILES NC(=O)C1=CC=C[N+]([C@@H]2O[C@H](COP(=O)([O-])OP(=O)([O-])OC[C@H]3O[C@@H](N4C=NC5=C4N=CN=C5N)[C@H](O)[C@@H]3O)[C@@H](O)[C@H]2O)=C1
- NADH (MNXM10; chebi:57945), C21H27N7O14P2, charge -2, SMILES NC(=O)C1=CN([C@@H]2O[C@H](COP(=O)([O-])OP(=O)([O-])OC[C@H]3O[C@@H](N4C=NC5=C4N=CN=C5N)[C@H](O)[C@@H]3O)[C@@H](O)[C@H]2O)C=CC1
- H(+) (MNXM1; mnx:PROTON), H, charge 1, SMILES [H+]
- keto-D-tagaturonate (MNXM728348; chebi:17886), C6H9O7, charge -1, SMILES O=C([O-])[C@@H](O)[C@H](O)[C@H](O)C(=O)CO
EC numbers: 1.1.1.57 (fructuronate reductase)

The same reaction in each source database:
- Rhea 51652: D-mannonate + NAD(+) = keto-D-tagaturonate + NADH + H(+)
